Caption: Prediction of genetic targets for improved lysine production in C. glutamicum based on correlation of flux through metabolic reactions with lysine production flux among the calculated elementary modes: Optimal flux distribution for lysine production in Corynebacterium glutamicum on glucose as obtained from elementary mode analysis (A) and resulting target potential coefficients (B). In the flux map all fluxes are given as relative molar flux normalized to the uptake flux. The data shown display the average fluxes and deviations from the different elementary modes under optimum production conditions. The coloured arrows reflect amplification (green) and deletion/attenuation targets (red). In the heat map, listing the predicted targets, a positive value (green) relates to a reaction, which positively correlates with the production (amplification target), whereas negative correlation (red) displays a deletion/attenuation target. Black colour indicates statistically insignificant values.
Paper: Flux Design: In silico design of cell factories based on correlation of pathway fluxes to desired properties. Guido Melzer, et al. BMC Syst Biol. 2009;3:120-120. PMC2808316, F4
Pathway figure: Prediction of genetic targets for improved lysine production in C
